Causal activity model. Organism: Mus musculus.

1. activity of Cntnap2 [mutant phenotype: PMID 25918374]
   occurs in: neuron projection [PMID 25918374]
   is causally upstream of or within glutamatergic neuron differentiation [mutant phenotype: PMID 25918374]
2. activity of Cntnap2 [immunofluorescence confocal microscopy: PMID 25918374]
   occurs in: dendrite [PMID 25918374]
3. activity of Cntnap2 [immunofluorescence confocal microscopy: PMID 25918374]
   occurs in: neuron spine [PMID 25918374]
4. activity of Cntnap2 [immunofluorescence confocal microscopy: PMID 25918374]
   occurs in: neuronal cell body [PMID 25918374]
5. activity of Map2 [immunofluorescence confocal microscopy: PMID 25918374]
   occurs in: dendrite [PMID 25918374]
6. activity of Cntnap2 [koehler illumination microscopy: PMID 25918374]
   occurs in: excitatory synapse [PMID 25918374]
7. activity of Gria1 [koehler illumination microscopy: PMID 25918374]
   occurs in: excitatory synapse [PMID 25918374]
8. activity of Gria1 [immunofluorescence confocal microscopy: PMID 25918374]
   occurs in: cell surface [PMID 25918374]
9. activity of Gria1 [immunofluorescence confocal microscopy: PMID 25918374]
   occurs in: neuronal cell body [PMID 25918374]
Other statements:
- Cntnap2
- Cntnap2 (active in excitatory synapse) [mutant phenotype: PMID 25918374]
- Cntnap2 (located in axon) [immunofluorescence confocal microscopy: PMID 25918374]
- Gria1
- excitatory synapse
- molecular_function
- neuronal cell body

Gene products: Cntnap2, Gria1, Map2

Model: PMID:25918374 J:221413